mini-ykkC regulon
Shewanella baltica OS155, RegPrecise 3

Biological process: Multidrug resistance
Regulator family: RF01068
Regulog: mini-ykkC - Shewanellaceae
Regulator type: RNA regulatory element
Size: 1 genes in 1 operons
Method: comparative genomics reconstruction; positions are relative to the first gene's start codon

Regulated operons:
Operon ykkC
  Element: GGCTTAGGGACGACC... at -65 (score 46.1)
  ykkC (Sbal_2825): Quaternary ammonium compound-resistance protein sugE
